Type: synthetic organic

Targets:
- CaS receptor [CASR] (allosteric modulator, positive; pKd 6.5; human; PMID 9520489)
- CaS receptor [CASR] (allosteric modulator, positive; pKB 6.2-6.6; human; PMID 22210744, 25220431)

Ligand: tecalcet